Caption: Postulated biosynthetic pathway for the formation of 156 (adopted from George) [].
Paper: The chemistry of isoindole natural products. Klaus Speck, et al. Beilstein J Org Chem. 2013;9:2048-2078. PMC3817534, S21
Pathway figure: Postulated biosynthetic pathway for the formation of 156 (adopted from George) []
